Organism: Desulfatibacillum aliphaticivorans

Member: Phospho-N-acetylmuramoyl-pentapeptide-transferase, gene mraY (Dalk_3134), UniProt B8FBS1, EC 2.7.8.13
  UDP-N-acetyl-alpha-D-muramoyl-L-alanyl-gamma-D-glutamyl-meso-2,6-diaminopimeloyl-D-alanyl-D-alanine + di-trans,octa-cis-undecaprenyl phosphate = di-trans,octa-cis-undecaprenyl diphospho-N-acetyl-alpha-D-muramoyl-L-alanyl-D-glutamyl-meso-2,6-diaminopimeloyl-D-alanyl-D-alanine + UMP [RHEA:28386]
  Cofactors: Mg(2+)
  Location: Cell inner membrane; Multi-pass membrane protein
  Function: Catalyzes the initial step of the lipid cycle reactions in the biosynthesis of the cell wall peptidoglycan: transfers peptidoglycan precursor phospho-MurNAc-pentapeptide from UDP-MurNAc-pentapeptide onto the lipid carrier undecaprenyl phosphate, yielding undecaprenyl-pyrophosphoryl-MurNAc-pentapeptide, known as lipid I.
  Evidence for the pathway: by sequence model
Member: UDP-N-acetylglucosamine 1-carboxyvinyltransferase, gene murA (Dalk_2781), UniProt B8FKV1, EC 2.5.1.7
  phosphoenolpyruvate + UDP-N-acetyl-alpha-D-glucosamine = UDP-N-acetyl-3-O-(1-carboxyvinyl)-alpha-D-glucosamine + phosphate [RHEA:18681]
  Location: Cytoplasm
  Evidence for the pathway: by sequence model
Member: UDP-N-acetylmuramate--L-alanine ligase, gene murC (Dalk_3130), UniProt B8FBR7, EC 6.3.2.8
  UDP-N-acetyl-alpha-D-muramate + L-alanine + ATP = UDP-N-acetyl-alpha-D-muramoyl-L-alanine + ADP + phosphate + H(+) [RHEA:23372]
  Location: Cytoplasm
  Function: Cell wall formation.
  Evidence for the pathway: by sequence model
Member: UDP-N-acetylmuramoylalanine--D-glutamate ligase, gene murD (Dalk_3133), UniProt B8FBS0, EC 6.3.2.9
  UDP-N-acetyl-alpha-D-muramoyl-L-alanine + D-glutamate + ATP = UDP-N-acetyl-alpha-D-muramoyl-L-alanyl-D-glutamate + ADP + phosphate + H(+) [RHEA:16429]
  Location: Cytoplasm
  Evidence for the pathway: by sequence model

Pathway: peptidoglycan biosynthesis (cell wall biogenesis) in Desulfatibacillum aliphaticivorans.
